22 reactions in ModelSEED biochemistry, ordered through shared intermediates.

1. R07056 (rxn04862): NADPH + O2 + H+ + Linoleate <=> H2O + NADP + 12(13)-EpOME. EC 1.14.13.-, 1.14.14.1
2. 12(13)-EpOME hydrolase (rxn04924): H2O + 12(13)-EpOME <=> 12,13-DHOA. EC 3.3.2.-
3. RXN-12135.c (rxn22451): 2 NADPH + O2 + 12,13-DHOA => H2O + 2 NADP + 12,13,17-trihydroxyoctadeca-9-enoate
4. RXN-12137.c (rxn22454): 2 NADPH + O2 + Linolenate => H2O + 2 NADP + 9,10-epoxyoctadeca-12,15-dienoate
5. RXN-12141.c (rxn22461): H2O + 9,10-epoxyoctadeca-12,15-dienoate <=> 9,10-dihydroxyoctadeca-12,15-dienoate. EC 3.3.2.10; dG'0 3.8 +/- 0.7 kcal/mol (eQuilibrator)
6. RXN-12138.c (rxn22456): 2 NADPH + O2 + Linolenate => H2O + 2 NADP + 12,13-epoxyoctadeca-9,15-dienoate
7. RXN-12142.c (rxn22462): H2O + 12,13-epoxyoctadeca-9,15-dienoate <=> 12,13-dihydroxyoctadeca-9,15-dienoate. dG'0 3.8 +/- 0.7 kcal/mol (eQuilibrator)
8. RXN-12139.c (rxn22458): 2 NADPH + O2 + Linolenate => H2O + 2 NADP + 15,16-epoxyoctadeca-9,12-dienoate
9. RXN-12140.c (rxn22460): H2O + 15,16-epoxyoctadeca-9,12-dienoate <=> 15,16-dihydroxyoctadeca-9,12-dienoate. dG'0 3.8 +/- 0.7 kcal/mol (eQuilibrator)
10. RXN-12143.c (rxn22463): 2 NADPH + O2 + Oleate => H2O + 2 NADP + cis-9,10-Epoxystearic acid
11. RXN-9703.c (rxn25774): O2 + H+ + Linoleate + NADH-P-OR-NOP <=> H2O + Vernolic acid + NAD-P-OR-NOP. EC 1.14.13.-
12. RXN-12136.c (rxn22452): 2 NADPH + O2 + Vernolic acid => H2O + 2 NADP + 9,10-12,13-Diepoxyoctadecanoate
13. RXN-9703.c.metaexp.NAD_NADH (rxn37426): NADH + O2 + H+ + Linoleate => H2O + NAD + Vernolic acid. EC 1.14.13.-
14. 12(13)-EpOME hydrolase (rxn39788): H2O + Vernolic acid <=> 12,13-DHOA. dG'0 3.8 +/- 0.7 kcal/mol (eQuilibrator)
15. unnamed reaction (rxn41108): NADPH + O2 + H+ + 12,13-DHOA => H2O + NADP + 12,13,17-trihydroxyoctadeca-9-enoate
16. RXN-9703.v.metaexp.NADP_NADPH (rxn37427): NADPH + O2 + H+ + Linoleate => H2O + NADP + Vernolic acid. EC 1.14.13.-
17. unnamed reaction (rxn47392): O2 + Vernolic acid + Reduced flavin <=> H2O + H+ + 9,10-12,13-Diepoxyoctadecanoate + Flavin
18. unnamed reaction (rxn42018): O2 + 2 H+ + 2 FERROCYTOCHROME-B5 + Linoleoyl-groups <=> H2O + 2 FERRICYTOCHROME-B5 + Glycerolipid-vernolate. EC 1.14.18.-
19. unnamed reaction (rxn43577): O2 + Linolenate + Reduced flavin <=> H2O + H+ + Flavin + 9,10-epoxyoctadeca-12,15-dienoate. EC 1.14.14.M33
20. unnamed reaction (rxn44924): O2 + Oleate + Reduced flavin <=> H2O + H+ + Flavin + cis-9,10-Epoxystearic acid
21. unnamed reaction (rxn46363): O2 + Linolenate + Reduced flavin <=> H2O + H+ + Flavin + 15,16-epoxyoctadeca-9,12-dienoate
22. unnamed reaction (rxn47993): O2 + Linolenate + Reduced flavin <=> H2O + H+ + Flavin + 12,13-epoxyoctadeca-9,15-dienoate

These steps belong to the MetaCyc pathway poly-hydroxy fatty acids biosynthesis.
Classes: Hydroxylated Fatty Acid Biosynthesis; Fatty Acid Biosynthesis; Fatty Acid and Lipid Biosynthesis
Contains: vernolate biosynthesis I